Candidate Homo sapiens genes, from OCR of the figure and alias matching: FADD, XIAP, FAS, BID, MCL1, BAX, APAF1

Caption: Mitochondria: A signalling hub between life and death. (Left) Death receptor activation by complementary ligand binding promotes the recruitment of the adaptor protein FADD and subsequent recruitment, homodimerization and activation of the initiator caspases-8 and 10, which in turn activate executioner caspases-3 and -7 directly to induce apoptosis; this is termed the extrinsic apoptotic pathway. Amplification of this death signal, via the mitochondria is mediated by Caspase-8 cleavage of BID. tBID then drives the translocation to and oligomerisation of BAX and BAK at the outer mitochondrial membrane (OMM), where insertion results in the formation of pores, driving MOMP. This process of intrinsic apoptosis is finely tuned by the activities of pro- and anti- BH3 family members such as MCL-1, BCL-2 and BCL-XL. MOMP results in the release of pro-apoptotic effector proteins including SMAC (Second Mitochondrial-derived Activator) and Cytochrome-c which inhibits anti-apoptotic proteins such as XIAP (X-linked Inhibitor of Apoptosis Protein) and promotes apoptosome formation, respectively, further activating the executioner caspases-3 and 7 and commitment to apoptosis. (Right) Cells uptake glucose via glucose transporters (GLUTs) where it enters the glycolytic cascade, a series of enzymatic reactions that ultimately yield ATP and NADH, terminating in pyruvate. High levels of pyruvate inhibit the metabolic process, and so pyruvate is either converted to Acetyl-CoA for further metabolism in the TCA Cycle or converted to lactate (glycolysis endpoint) which is exported from the cell into the extracellular space via MCT transporters. The TCA cycle and subsequent Electron Transport Chain (ETC) oxidises Acetyl-CoA to generate energy and biosynthetic intermediates to fuel lipid, amino acid and nucleotide synthesis. The ETC relies on an intact mitochondrial membrane potential to provide the proton gradient along which to transport electrons through each complex, ultimately resulting in the production of ATP through ATP Synthase. An important by-product from the ETC are reactive oxygen species (ROS) which can have widespread pro- and anti-tumourigenic properties. Abbreviations: FADD: Fas-Associated Death Domain, tBID: Truncated-BID, SMAC: Second Mitochondrial-derived Activator, XIAP: X-linked Inhibitor of Apoptosis Protein, MCL-1: Myeloid Cell Leukaemia-1, BCL-2/BCL-XL (B-Cell CLL/Lymphoma-2/XL), MPTP: Mitochondrial Permeability Transition Pore, ATP: Adenosine Triphosphate, NADPH: Nicotinamide Adenine Dinucleotide Phosphate Hydrogen, ROS: Reactive Oxygen Species.
Paper: Metabolic Reprogramming: A Friend or Foe to Cancer Therapy?. Christopher McCann, et al. Cancers (Basel). 2021 Jul;13(13):3351. PMC8267696, F1
Pathway figure: Metabolic Reprogramming: A Friend or Foe to Cancer Therapy?
